Olfr859 (MGI:MGI:3030693)
GO-CAM causal activity model. Organism: Mus musculus.

Annotated activities:
- Or7e168 acts causally upstream of or within sensory perception of smell [sequence alignment: PMID 14611657]
- Or7e168 acts causally upstream of or within G protein-coupled receptor signaling pathway [sequence alignment: PMID 14611657]
- Or7e168 has olfactory receptor activity [sequence alignment: PMID 14611657]
Other statements:
- Or7e168 (located in membrane) [sequence alignment: PMID 14611657]